Relations of Homo sapiens CEP41 in Comparative Toxicogenomics Database, through Pathway Commons
Pathway Commons computed the links between genes from records about chemicals. Many just mean that two genes share a chemical or a treatment in the cited papers.

CEP41 has its expression controlled by INS [PMID 28628672].
CEP41 is affected by (-)-epigallocatechin 3-gallate [PMID 22079256]; 2-methylcholine [PMID 21179406]; 3-isobutyl-1-methyl-7H-xanthine [PMID 28628672]; Copper [PMID 20971185]; FR900359 [PMID 37730182]; N(alpha)-methyl-L-tryptophan [PMID 31054353]; all-trans-retinoic acid [PMID 33167477]; atrazine [PMID 22378314]; bisphenol A [PMID 28628672]; caffeine [PMID 35688186]; cobalt dichloride [PMID 19320972, 24386269]; dexamethasone [PMID 28628672]; doxorubicin [PMID 29803840]; entinostat [PMID 26272509]; indometacin [PMID 28628672]; methyl methanesulfonate [PMID 23649840]; potassium chromate [PMID 22079256]; sodium arsenite [PMID 28589171]; sunitinib [PMID 31533062]; tris(2-butoxyethyl) phosphate [PMID 29024780]; urethane [PMID 28818685]; valproic acid [PMID 25979313, 29154799].